Drug: Netobimin (USAN/INN)
KEGG drug D05149

Properties:
* Formula: C14H20N4O7S2
* Exact mass: 420.0773
* Mol weight: 420.47

Efficacy:
* Anthelmintic (veterinary)

Cross-references:
* CAS: 88255-01-0
* PubChem: 47206873
* LigandBox: D05149
* NIKKAJI: J134.938D
